deoxynivalenol-15-glucuronide
Homo sapiens, Comparative Toxicogenomics Database, MeSH C573133

Interactions in context:
- UGT2B4 protein results in increased chemical synthesis of deoxynivalenol-15-glucuronide (PMID 24927789)
